N-acylphosphatidylethanolamine metabolic process enabled by sich211-229n2.6 and sich211-229n2.7 Drer
Organism: Danio rerio
Type: Gene Ontology causal activity model
Gene products: plaat1l.1, plaat1l.2

Activities:
1. activity of plaat1l.1 [mutant phenotype: PMID 38977258]
   is causally upstream of or within N-acylphosphatidylethanolamine metabolic process [mutant phenotype: PMID 38977258]

2. activity of plaat1l.2 [mutant phenotype: PMID 38977258]
   is causally upstream of or within N-acylphosphatidylethanolamine metabolic process [mutant phenotype: PMID 38977258]